Pathway figure: Mechanical Forces Reshape Differentiation Cues That Guide Cardiomyogenesis
Paper: Mechanical Forces Reshape Differentiation Cues That Guide Cardiomyogenesis. Cassandra L. Happe, et al. Circ Res. ;118(2):296-310. PMC4743530, F4
Automatic matches of the figure's words to Homo sapiens gene names (unchecked): TGFB3, TGFB2, TGFB1

Caption: Biophysical forces regulate TGFβ superfamily signaling at multiple points in the pathway. A, Both passive and active mechanical cues alter gene expression of bone morphogenetic protein (BMP) ligands and mothers against decapentaplegic homolog (SMAD) effector proteins. B, Membrane tension generated by mechanical interactions with the extracellular matrix (ECM) drives TGFβ receptor endocytosis. C, TGFβ ligands are sequestered by the ECM through interactions with latency-associated protein (LAP) and latent TGFβ-binding protein (LTBP). Cell contraction initiates ligand release by unfolding mechanosensitive LAP to interfere with LAP–TGFβ binding.
